SynGO synapse annotation of Ptprs
Organism: Rattus norvegicus
Type: Gene Ontology causal activity model
Rationale: - PTPRS immunoreactivity was present in a punctate pattern decorating the dendrites of cultured hippocampal neurons at DIV 15 and these puncta overlapped with VGLUT1, but not with VGAT. - Furthermore, PTPRS puncta were apposed to PSD-95 puncta in brain in hippocampal CA1 region. 15/01/2018 Pim - Literal: "PTPσ immunoreactivity was also present in a punctate pattern decorating the dendrites of cultured hippocampal neurons at DIV 15, and these puncta overlapped with VGLUT1 (Figure 3E). PTPσ puncta overlapping VGLUT1 were also observed on axons not contacting dendrites, suggesting an axonal localization (Figure 3E, arrowheads).' - Based on the known transmembrane topology of the protein, the "integral component of ... membrane" term was chosen.. Experimental description: Experimental Procedures Cell Cultures, Transfection, and Immunocytochemistry Cultures of hippocampal neurons, neuron-fibroblast cocultures, and immunocytochemistry were performed essentially as described (Linhoff et al., 2009). M.W. Linhoff, J. Lauren, R.M. Cassidy, F.A. Dobie, H. Takahashi, H.B. Nygaard, M.S. Airaksinen, S.M. Strittmatter, A.M. Craig An unbiased expression screen for synaptogenic proteins identifies the LRRTM protein family as synaptic organizers. Neuron, 61 (2009) Experimental Procedures Cell Culture Cultures of hippocampal neurons were prepared from E18 rat embryos.
Gene products: Ptprs

Annotated activities:
1. activity of Ptprs [cell-based assay, confocal microscopy, immunodetection assay: PMID 21262467]
   occurs in: presynaptic membrane (part of glutamatergic synapse (part of hippocampal formation)) [PMID 21262467]